iCN718: Ubiquinone biosynthesis
Organism: Acinetobacter baumannii AYE
16 reactions and 8 genes.

- Chorismate ⇌ Isochorismate in the cytosol. Isochorismate synthase (EC 5.4.4.2), encoded by ABAYE_RS05960.
- 2-Oxoglutarate + H+ + Isochorismate → 2-Succinyl-6-hydroxy-2,4-cyclohexadiene-1-carboxylate + CO2 + Pyruvate in the cytosol. 2 succinyl 6 hydroxy 2 4 cyclohexadiene 1 carboxylate synthase (EC 4.1.1.71, 4.2.99.20, 2.5.1.64, 2.2.1.9, 4.1.3.-), no gene assigned.
- 2-Succinyl-6-hydroxy-2,4-cyclohexadiene-1-carboxylate → H2O + O-Succinylbenzoate in the cytosol. O-succinylbenzoate-CoA synthase (EC 4.2.1.113), no gene assigned.
- ATP C10H12N5O13P3 + Coenzyme A + O-Succinylbenzoate → AMP C10H12N5O7P + Diphosphate + O-Succinylbenzoyl-CoA in the cytosol. O-succinylbenzoate-CoA ligase (EC 6.2.1.26), no gene assigned.
- O-Succinylbenzoyl-CoA → Coenzyme A + 1,4-Dihydroxy-2-naphthoate in the cytosol. Naphthoate synthase (EC 4.1.3.36), no gene assigned.
- 1,4-Dihydroxy-2-naphthoate + All-trans-Octaprenyl diphosphate → 2-Demethylmenaquinone 8 + CO2 + H+ + Diphosphate in the cytosol. 1,4-dihydroxy-2-naphthoate octaprenyltransferase, encoded by ABAYE_RS06075.
- 2-Demethylmenaquinone 8 + S-Adenosyl-L-methionine + H+ → S-Adenosyl-L-homocysteine + Menaquinol 8 in the cytosol. S-adenosylmethione:2-demthylmenaquinone methyltransferase (menaquinone 8), encoded by ABAYE_RS17020.
- 2-Octaprenyl-6-hydroxyphenol + S-Adenosyl-L-methionine ⇌ 2-Octaprenyl-6-methoxyphenol + S-Adenosyl-L-homocysteine + H+ in the cytosol. 2-octaprenyl-6-hydroxyphenol methylase (EC 2.1.1.222), encoded by ABAYE_RS19010.
- 2-Octaprenyl-6-methoxyphenol + 0.5 O2 → 2-Octaprenyl-6-methoxy-1,4-benzoquinol in the cytosol. 2-octaprenyl-6-methoxyphenol hydroxylase, encoded by ABAYE_RS13405.
- 2-Octaprenyl-6-methoxy-1,4-benzoquinol + S-Adenosyl-L-methionine → 2-Octaprenyl-3-methyl-6-methoxy- 1,4-benzoquinol + S-Adenosyl-L-homocysteine + H+ in the cytosol. 2-Octaprenyl-6-methoxy-benzoquinol methylase (EC 2.1.1.201), encoded by ABAYE_RS17020.
- 2-Octaprenyl-3-methyl-6-methoxy- 1,4-benzoquinol + 2 ATP C10H12N5O13P3 + 3 H2O + Nicotinamide adenine dinucleotide ⇌ 2-Octaprenyl-3-methyl-5-hydroxy-6-methoxy-1,4-benzoquinol + 2 ADP C10H12N5O10P2 + 3 H+ + Nicotinamide adenine dinucleotide - reduced + 2 Phosphate in the cytosol. 2-Octaprenyl-3-methyl-6-methoxy-1,4-benzoquinol hydroxylase (anaerobic), encoded by ABAYE_RS07530.
- 2-Octaprenyl-3-methyl-5-hydroxy-6-methoxy-1,4-benzoquinol + S-Adenosyl-L-methionine → S-Adenosyl-L-homocysteine + H+ + Ubiquinol-8 in the cytosol. 3-Dimethylubiquinonol 3-methyltransferase (EC 2.1.1.64), encoded by ABAYE_RS19010.
- Chorismate ⇌ 4-Hydroxybenzoate + Pyruvate in the cytosol. Chorismate pyruvate lyase (EC 4.1.3.40), encoded by ABAYE_RS06070.
- 4-Hydroxybenzoate + All-trans-Octaprenyl diphosphate → 3-Octaprenyl-4-hydroxybenzoate + Diphosphate in the cytosol. Hydroxybenzoate octaprenyltransferase (EC 2.5.1.39), encoded by ABAYE_RS06075.
- 2-Octaprenylphenol + 0.5 O2 → 2-Octaprenyl-6-hydroxyphenol in the cytosol. 2-Octaprenylphenol hydroxylase, encoded by ABAYE_RS17030.
- 2-Octaprenyl-6-methoxy-1,4-benzoquinone + S-Adenosyl-L-methionine → 2-Octaprenyl-3-methyl-6-methoxy-1,4-benzoquinone + S-Adenosyl-L-homocysteine + H+ in the cytosol. URFGTT (EC 2.1.1.163, 2.1.1.201), encoded by ABAYE_RS17020.

Genes: ABAYE_RS05960, ABAYE_RS06070, ABAYE_RS06075, ABAYE_RS19010, ABAYE_RS13405, ABAYE_RS17020, ABAYE_RS07530, ABAYE_RS17030